Reaction: Acid + NADPH = an aldehyde + NADP(+) + H2O
Not balanced or not checked.

The same reaction in each source database:
- ModelSEED: H2O + NADP + RCHO = NADPH + H+ + Acid

Names: aldehyde:NADP+ oxidoreductase; aldehyde dehydrogenase (NADP(+)); aldehyde dehydrogenase [NAD(P)(+)]
EC numbers: 1.2.1.4 (aldehyde dehydrogenase (NADP(+))); 1.2.1.5 (aldehyde dehydrogenase [NAD(P)(+)])
Source identifiers: ModelSEED rxn05880
MetaNetX MNXR135072
